A lipid-related gene of Mus musculus (LIPID MAPS Proteome Database).

Function: Couples the p55 TNF-receptor (TNF-R55 / TNFR1) to neutral sphingomyelinase (N-SMASE). Specifically binds to the N- smase activation domain of TNF-R55. May regulate ceramide production by N-SMASE.
Similarity: Contains 1 BEACH domain. {ECO:0000255 PROSITE- ProRule:PRU00026}.
Similarity: Contains 1 GRAM domain. {ECO:0000305}.
Similarity: Contains 6 WD repeats. {ECO:0000255 PROSITE- ProRule:PRU00221}.
GO function: death receptor binding (TAS); sphingomyelin phosphodiesterase activator activity (IEA)
GO process: positive regulation of apoptotic process (IEA)
Domains: BEACH domain; GRAM domain; PH-BEACH domain; WD40-repeat-containing domain; WD40/YVTN repeat-like-containing domain; WD40_repeat

Together, these records describe Nsmaf, neutral sphingomyelinase (N-SMase) activation associated factor (Mus musculus).